MNXR119754: reaction in the MetaNetX namespace

Reaction: 3 diphosphate (MNXM11) + 6 H(+) (MNXM1) + 3 AMP (MNXM728294) + ferrichrome (MNXM733435) + 3 H2O (WATER) = Fe(3+) (MNXM1370984) + 3 N5-acetyl-N5-hydroxy-L-ornithine (MNXM19786) + 3 glycine (MNXM29) + 3 ATP (MNXM3)
Mass and charge balanced.
Compounds:
- diphosphate (MNXM11; chebi:33019), HO7P2, charge -3, SMILES [H]OP(=O)([O-])OP(=O)([O-])[O-]
- H(+) (MNXM1; mnx:PROTON), H, charge 1, SMILES [H+]
- AMP (MNXM728294; chebi:456215), C10H12N5O7P, charge -2, SMILES NC1=NC=NC2=C1N=CN2[C@@H]1O[C@H](COP(=O)([O-])[O-])[C@@H](O)[C@H]1O
- ferrichrome (MNXM733435; chebi:5019), C27H42FeN9O12, charge 0, SMILES CC1=[O+][Fe-3]2345ON1CCC[C@@H]1NC(=O)CNC(=O)CNC(=O)CNC(=O)[C@H](CCCN(O2)C(C)=[O+]3)NC(=O)[C@H](CCCN(O4)C(C)=[O+]5)NC1=O
- H2O (WATER; mnx:WATER), H2O, charge 0, SMILES [H]O[H]
- Fe(3+) (MNXM1370984; chebi:29034), Fe, charge 3, SMILES [Fe+3]
- N5-acetyl-N5-hydroxy-L-ornithine (MNXM19786; metacycM:CPD-12101), C7H14N2O4, charge 0, SMILES CC(=O)N(O)CCC[C@H]([NH3+])C(=O)[O-]
- glycine (MNXM29; chebi:57305), C2H5NO2, charge 0, SMILES [NH3+]CC(=O)[O-]
- ATP (MNXM3; chebi:30616), C10H12N5O13P3, charge -4, SMILES NC1=NC=NC2=C1N=CN2[C@@H]1O[C@H](COP(=O)([O-])OP(=O)([O-])OP(=O)([O-])[O-])[C@@H](O)[C@H]1O
EC numbers: 6.3.2

The same reaction in each source database:
- MetaCyc RXN-15983: 3 N5-acetyl-N5-hydroxy-L-ornithine + 3 glycine + Fe3+ + 3 ATP => ferrichrome + 3 AMP + 3 diphosphate + 3 H2O + 6 H+
- ModelSEED rxn41243: 3 ATP + 3 Glycine + Fe+3 + 3 N5-acetyl-N5-hydroxy-L-ornithine = 3 H2O + 3 PPi + 3 AMP + 9 H+ + Ferrichrome
